MNXR134775: S-adenosyl-L-methionine:27-O-demethylrifamycin-SV 27-O-methyltransferase

Reaction: rifamycin SV = 27-O-demethylrifamycin SV
Not balanced or not checked.
Compounds:
- rifamycin SV (MNXM1363979; chebi:84571), C37H46NO12, charge -1, SMILES CO[C@H]1/C=C/O[C@@]2(C)OC3=C(C2=O)C2=C(C([O-])=C3C)C(O)=C(C=C2O)NC(=O)/C(C)=C\C=C\[C@H](C)[C@H](O)[C@@H](C)[C@@H](O)[C@@H](C)[C@H](OC(C)=O)[C@@H]1C
- 27-O-demethylrifamycin SV (MNXM738051; chebi:84572), C36H44NO12, charge -1, SMILES CC(=O)O[C@H]1[C@H](C)[C@H](O)[C@H](C)[C@@H](O)[C@@H](C)/C=C/C=C(/C)C(=O)NC2=C(O)C3=C(C(O)=C2)C2=C(O[C@](C)(O/C=C/[C@H](O)[C@H]1C)C2=O)C(C)=C3[O-]
EC numbers: 2.1.1.-

The same reaction in each source database:
- ModelSEED rxn04805 (S-adenosyl-L-methionine:27-O-demethylrifamycin-SV 27-O-methyltransferase; R06998; S-adenosyl-L-methionine(AdoMet):27-O-demethylrifamycin SV; methyltransferase): 27-O-Demethyl-rifamycin SV = Rifamycin
